MNXR176729: RXN-1802.c

Reaction: 1(F)-beta-D-fructosylsucrose (MNXM6568) = neokestose (MNXM8203)
Mass and charge balanced.
Compounds:
- 1(F)-beta-D-fructosylsucrose (MNXM6568; chebi:16885), C18H32O16, charge 0, SMILES OC[C@H]1O[C@@](CO)(OC[C@@]2(O[C@H]3O[C@H](CO)[C@@H](O)[C@H](O)[C@H]3O)O[C@H](CO)[C@@H](O)[C@@H]2O)[C@@H](O)[C@@H]1O
- neokestose (MNXM8203; metacycM:NEOKESTOSE), C18H32O16, charge 0, SMILES OC[C@H]1O[C@@](CO)(OC[C@H]2O[C@H](O[C@]3(CO)O[C@H](CO)[C@@H](O)[C@@H]3O)[C@H](O)[C@@H](O)[C@@H]2O)[C@@H](O)[C@@H]1O
EC numbers: 2.4.1.-

The same reaction in each source database:
- ModelSEED rxn23734 (RXN-1802.c): 1F-beta-D-Fructosylsucrose = 6G-kestotriose
- ModelSEED rxn23735 (RXN-1802.v): 1F-beta-D-Fructosylsucrose = 6G-kestotriose
